DMO2 (SGD:S000002316)
GO-CAM causal activity model. Organism: Saccharomyces cerevisiae S288C.

Annotated activities:
- DMO2 has protein-disulfide reductase activity; input TIM17; occurs in mitochondrial inner membrane; part of chaperone-mediated protein complex assembly (primary input CPX-539) [direct assay, mutant phenotype: PMID 39753782]
Other statements:
- DMO2 (located in mitochondrion) [high throughput direct assay: PMID 14576278]